A drug group

Class:
Musculo-skeletal system agent
DG03232  Osteoporosis agent
DG01600  Bisphosphonate

This drug group is Incadronic acid.
KEGG drug group DG01266

Members:
D08073  Incadronic acid (INN)
D07123  Incadronate disodium hydrate (JAN)
